RHEA:29815: L-proline(out) + ATP + H2O = L-proline(in) + ADP + phosphate + H(+)

Left side:
- L-proline [L-proline zwitterion] (outside): CHEBI:60039; formula C5H9NO2, charge 0; SMILES O=C([O-])[C@@H]1CCC[NH2+]1
- ATP [ATP(4−)]: CHEBI:30616; formula C10H12N5O13P3, charge -4; SMILES Nc1ncnc2c1ncn2[C@@H]1O[C@H](COP(=O)([O-])OP(=O)([O-])OP(=O)([O-])[O-])[C@@H](O)[C@H]1O
- H2O [water]: CHEBI:15377; formula H2O, charge 0; SMILES O
Right side:
- L-proline [L-proline zwitterion] (inside): CHEBI:60039; formula C5H9NO2, charge 0; SMILES O=C([O-])[C@@H]1CCC[NH2+]1
- ADP [ADP(3−)]: CHEBI:456216; formula C10H12N5O10P2, charge -3; SMILES Nc1ncnc2c1ncn2[C@@H]1O[C@H](COP(=O)([O-])OP(=O)([O-])[O-])[C@@H](O)[C@H]1O
- phosphate [hydrogenphosphate]: CHEBI:43474; formula HO4P, charge -2; SMILES O=P([O-])([O-])O
- H(+) [hydron]: CHEBI:15378; formula H, charge 1; SMILES [H+]
Reaction SMILES (left to right): O=C([O-])[C@@H]1CCC[NH2+]1.NC1=NC=NC2=C1N=CN2[C@@H]1O[C@H](COP(=O)([O-])OP(=O)([O-])OP(=O)([O-])[O-])[C@@H](O)[C@H]1O.[H]O[H]>>O=C([O-])[C@@H]1CCC[NH2+]1.NC1=NC=NC2=C1N=CN2[C@@H]1O[C@H](COP(=O)([O-])OP(=O)([O-])[O-])[C@@H](O)[C@H]1O.O=P([O-])([O-])O.[H+]
Status: approved, transport across a membrane, chemically balanced.
Cross-references: EcoCyc ABC-26-RXN; MetaCyc ABC-26-RXN

Enzymes curated in Swiss-Prot (1 proteins, 1 organisms):
- Rhizobium meliloti (Ensifer meliloti) (Sinorhizobium meliloti): hutV, High-affinity histidine transport system ATP-binding protein HutV (Q9KKE1; physiological direction left-to-right; curator inference; PMID:10850986)
